The Mu-Conotoxin (Mu-Conotoxin) Family (TC 8.B.28)
==================================================

Transporter Classification Database family. Class 8: Accessory Factors Involved in Transport; subclass 8.B: Ribosomally synthesized protein/peptide toxins/agonists that target channels and carriers. Superfamily: Conotoxin Superfamily. 10 transport systems.

8.B.28.1.1  Mu-conotoxin (Mu-conopeptide) SIIIA of 73 aas. Inhibits both Na+ and K+ channels specifically; thus Kv1.1 and Kv1.6 are inhibited, but other K+ channels tested were not (Leipold et al. 2016). Of Na+ channels, this toxin moderately blocks rNav1.1/SCN1A, rNav1.2/SCN2A, rNav1.3/SCN3A, rNav1.4/SCN4A, and mNav1.6/SCN8A (Wang et al. 2006; Yao et al. 2008; Bulaj et al. 2005).
Example: Conotoxin SIIIA of Conus striatus (Striated cone)
Protein: Q86DU6 - Mu-conotoxin SIIIA - Conus striatus (Striated cone) - Secreted

8.B.28.1.2  Conotoxin (conopeptide) PIIIA of 73 aas. Mu-conotoxins block voltage-gated sodium channels (Nav). This toxin potently but reversibly blocks rNav1.4/SCN4A and moderately blocks rNav1.1/SCN1A, rNav1.2/SCN2A, rNav1.3/SCN3A, mNav1.6/SCN8A, and h/rNav1.7/SCN9A. The block of SCN1A, SCN2A, and SCN8A is modified when beta-subunits are coexpressed with alpha subunits. Hence, blocks of channels containing beta-1 and beta-3 subunits are more potent (compared to channels without beta subunits), whereas blocks of channels containing beta-2 and beta-4 are less potent (also compared to channels without beta subunits). This peptide causes flaccid paralysis in both mice and fish (Holford et al. 2009; Favreau et al. 2012; Zhang et al. 2013; Leipold et al. 2016).
Example: Conotoxin PIIIA of Conus purpurascens (Purple cone)
Protein: P58925 - Mu-conotoxin PIIIA - Conus purpurascens (Purple cone) - Secreted
Structures: 1R9I

8.B.28.1.3  Conotoxin (conopeptide) Mu-GIIIA of 74 aas. Specifically blocks skeletal muscle voltage-gated sodium (NaV1.4) channels (Leipold et al. 2016).
Example: Conotoxin Mu-GIIIA of Conus geographus (Geography cone) (Nubecula geographus)
Protein: P01523 - Mu-conotoxin GIIIA - Conus geographus (Geography cone) (Nubecula geographus) - Secreted
Structures: 1TCG, 1TCH, 1TCJ, 1TCK

8.B.28.1.4  Mu-conotoxin KIIIA of 18 aas. This toxin potently blocks rNav1.2/SCN2A and rNav1.4/SCN4A but also moderately blocks rNav1.1/SCN1A, rNav1.3/SCN3A, rNav1.5/SCN5A, mNav1.6/SCN8A, and rNav1.7/SCN9A. On rNav1.2/SCN2A, it produces a block that is only partially reversible. The block of SCN9A is modified when beta-subunits are coexpressed with the alpha subunit (McArthur et al. 2011; Zhang et al. 2013). A heterobivalent ligand (mu-conotoxin KIIIA, which occludes the pore of the NaV channels, and an analogue of huwentoxin-IV, a spider-venom peptide that allosterically modulates channel gating (TC#8.B.3.1.3)) slows ligand dissociation and enhances potency (Peschel et al. 2020).
Example: Mu-conotoxin KIIIA of Conus kinoshitai (Kinoshita's cone)
Protein: 2LXG_A - Conus kinoshitai

8.B.28.1.5  M superfamily MLKM group conopeptide Vx3-A01 of 70 aas and 1 N-terminal TMS
Example: M superfamily MLKM group conopeptide Vx3-A01 of Conus vexillum (Flag cone)
Protein: H2BK14 - M superfamily MLKM group conopeptide Vx3-A01 - Conus vexillum (Flag cone) - 1 TMS - Secreted

8.B.28.1.6  M-superfamily conotoxin of 71 aas and 1 TMS.
Example: M-superfamily conotoxin of Conus ebraeus (Hebrew cone)
Protein: R4IKI4 - M-superfamily conotoxin - Conus ebraeus (Hebrew cone) - Secreted

8.B.28.1.7  Conotoxin Vn.MLKM-04 of 69 aas and 1 TMS.
Example: Cnotoxin VNMLKM-04 of Conus ventricosus (Mediterranean cone)
Protein: Q9BPH7 - Conotoxin VnMLKM-04 - Conus ventricosus (Mediterranean cone) - 1 TMS - Secreted

8.B.28.1.8  Iota-conotoxin of 69 aas and 1 N-terminal TMS. Iota-conotoxins bind to voltage-gated sodium channels and act as agonists by shifting the voltage-dependence of activation to more hyperpolarized levels. This toxin enhances tetrodotoxin-sensitive sodium current in rat dorsal root ganglion neurons (Wang et al. 2009).
Example: Iota-conotoxin of Conus litteratus (Lettered cone)
Protein: Q2I2Q5 - Iota-conotoxin LtIIIA - Conus litteratus (Lettered cone) - Secreted

8.B.28.2.1  Conotoxin of 80 aas
Example: Conotoxin of Conus praecellens
Protein: ATF27819 - ATF27819.1 conotoxin - Conus praecellens - 1 TMS

8.B.28.2.2  Conotoxin precursor of 68 aas with one N-terminal TMS.
Example: Conotoxin of Conus amadis
Protein: AXL93751.1 - conotoxin precursor, partial - Conus amadis